Data on one enzyme class from the literature (BRENDA)
Reaction: dTDP-4-dehydro-6-deoxy-alpha-D-glucopyranose = dTDP-3-dehydro-6-deoxy-alpha-D-galactopyranose

Natural substrates and products:
- dTDP-4-dehydro-6-deoxy-alpha-D-glucopyranose -> ?; Streptomyces ravidus [Kharel 2011]
- dTDP-4-dehydro-6-deoxy-alpha-D-glucopyranose -> dTDP-3-dehydro-6-deoxy-alpha-D-galactopyranose; Acinetobacter baumannii, Acinetobacter baumannii RCH51 [Kenyon 2017]
- dTDP-4-dehydro-6-deoxy-alpha-D-glucopyranose -> dTDP-3-dehydro-6-deoxy-alpha-D-galactopyranose (the enzyme is involved in the biosynthesis of dTDP-3-acetamido-3,6-dideoxy-alpha-D-galactose. Four moieties of alpha-D-rhamnose and two moities of 3-acetamido-3,6-dideoxy-alpha-D-galactose form the repeating unit of the glycan chain in the S-layer of the bacterium Aneurinibacillus thermoaerophilus); Aneurinibacillus thermoaerophilus, Aneurinibacillus thermoaerophilus L420-91T [Davis 2007]
- dTDP-4-dehydro-6-deoxy-alpha-D-glucopyranose <=> dTDP-3-dehydro-6-deoxy-alpha-D-galactopyranose (i.e. dTDP-6-deoxy-D-xylo-hexopyranos-4-ulose. The glycan chain of the S-layer protein of Aneurinibacillus thermoaerophilus L420-91T (DSM 10154) consists of D-rhamnose and 3-acetamido-3,6-dideoxy-D-galactose (D-Fucp3NAc). Thymidine diphosphate-activated (D-Fucp3NAc) serves as precursor for the assembly of structural polysaccharides in Gram-positive and Gram-negative organisms. The biosynthesis of dTDP-3-acetamido-3,6-dideoxy-alpha-D-galactose (dTDP-D-Fucp3NAc) involves five enzymes. FdtA is involved in this pathway; product: i.e. dTDP-6-deoxy-D-xylo-hexopyranos-3-ulose); Aneurinibacillus thermoaerophilus, Aneurinibacillus thermoaerophilus L420-91T, DSM 10154 [Pfoestl 2003]

Substrates and products:
- dTDP-4-dehydro-6-deoxy-alpha-D-glucopyranose -> ? (product: no characterization of the product due to its low yield); Streptomyces ravidus [Kharel 2011]
- dTDP-4-dehydro-6-deoxy-alpha-D-glucopyranose -> dTDP-3-dehydro-6-deoxy-alpha-D-galactopyranose (Site-directed mutagenesis experiments, enzymatic assays, and X-ray crystallographic analyses suggest that His49 functions as an active site base); Aneurinibacillus thermoaerophilus, Aneurinibacillus thermoaerophilus L420-91T [Davis 2007]
- dTDP-4-dehydro-6-deoxy-alpha-D-glucopyranose <=> dTDP-3-dehydro-6-deoxy-alpha-D-galactopyranose (i.e. dTDP-6-deoxy-D-xylo-hexopyranos-4-ulose. The activity of FdtA is monitored by a simultaneous incubation with dTDP-6-deoxy-D-xylohex-4-ulose with FdtB and the required cosubstrates. The resulting product, dTDP-D-Fucp3N, is detectable by HPLC analysis; product: i.e. dTDP-6-deoxy-D-xylo-hexopyranos-3-ulose); Aneurinibacillus thermoaerophilus, Aneurinibacillus thermoaerophilus L420-91T, DSM 10154 [Pfoestl 2003]
- dTDP-4-dehydro-6-deoxy-alpha-D-glucose -> dTDP-3-dehydro-6-deoxy-alpha-D-galactose; Aneurinibacillus thermoaerophilus [Thoden 2015]

KM:
- 0.045 mM for dTDP-4-dehydro-6-deoxy-alpha-D-glucose (mutant enzyme H95R, at pH 7.5 and 37°C); Aneurinibacillus thermoaerophilus [Thoden 2015]
- 0.15 mM for dTDP-4-dehydro-6-deoxy-alpha-D-glucose (mutant enzyme Y35F, at pH 7.5 and 37°C); Aneurinibacillus thermoaerophilus [Thoden 2015]
- 0.37 mM for dTDP-4-dehydro-6-deoxy-alpha-D-glucose (mutant enzyme R15Y/H95R, at pH 7.5 and 37°C); Aneurinibacillus thermoaerophilus [Thoden 2015]
- 0.41 mM for dTDP-4-dehydro-6-deoxy-alpha-D-glucose (mutant enzyme R15Y, at pH 7.5 and 37°C); Aneurinibacillus thermoaerophilus [Thoden 2015]
- 0.5 mM for dTDP-4-dehydro-6-deoxy-alpha-D-glucose (wild type enzyme, at pH 7.5 and 37°C); Aneurinibacillus thermoaerophilus [Thoden 2015]

kcat:
- 0.18 s-1 for dTDP-4-dehydro-6-deoxy-alpha-D-glucose (mutant enzyme R15Y/H95R, at pH 7.5 and 37°C); Aneurinibacillus thermoaerophilus [Thoden 2015]
- 0.19 s-1 for dTDP-4-dehydro-6-deoxy-alpha-D-glucose (mutant enzyme R15Y, at pH 7.5 and 37°C); Aneurinibacillus thermoaerophilus [Thoden 2015]
- 1.23 s-1 for dTDP-4-dehydro-6-deoxy-alpha-D-glucose (mutant enzyme H95R, at pH 7.5 and 37°C); Aneurinibacillus thermoaerophilus [Thoden 2015]
- 10.5 s-1 for dTDP-4-dehydro-6-deoxy-alpha-D-glucose (wild type enzyme, at pH 7.5 and 37°C); Aneurinibacillus thermoaerophilus [Thoden 2015]
- 3.3 s-1 for dTDP-4-dehydro-6-deoxy-alpha-D-glucose (mutant enzyme Y35F, at pH 7.5 and 37°C); Aneurinibacillus thermoaerophilus [Thoden 2015]

kcat/KM:
- 0.46 mM-1 s-1 for dTDP-4-dehydro-6-deoxy-alpha-D-glucose (mutant enzyme R15Y, at pH 7.5 and 37°C); Aneurinibacillus thermoaerophilus [Thoden 2015]
- 0.49 mM-1 s-1 for dTDP-4-dehydro-6-deoxy-alpha-D-glucose (mutant enzyme R15Y/H95R, at pH 7.5 and 37°C); Aneurinibacillus thermoaerophilus [Thoden 2015]
- 21 mM-1 s-1 for dTDP-4-dehydro-6-deoxy-alpha-D-glucose (wild type enzyme, at pH 7.5 and 37°C); Aneurinibacillus thermoaerophilus [Thoden 2015]
- 22 mM-1 s-1 for dTDP-4-dehydro-6-deoxy-alpha-D-glucose (mutant enzyme Y35F, at pH 7.5 and 37°C); Aneurinibacillus thermoaerophilus [Thoden 2015]
- 27 mM-1 s-1 for dTDP-4-dehydro-6-deoxy-alpha-D-glucose (mutant enzyme H95R, at pH 7.5 and 37°C); Aneurinibacillus thermoaerophilus [Thoden 2015]

Variants:
- H49N (complete loss of activity); Aneurinibacillus thermoaerophilus [Davis 2007]
- H49N/H51N (complete loss of activity); Aneurinibacillus thermoaerophilus [Davis 2007]
- H51N (mutant retains some activity); Aneurinibacillus thermoaerophilus [Davis 2007]
- H95R (the mutant shows increased activity compared to the wild type enzyme); Aneurinibacillus thermoaerophilus [Thoden 2015]
- R15Y (the mutant shows reduced activity compared to the wild type enzyme); Aneurinibacillus thermoaerophilus [Thoden 2015]
- R15Y/H95R (the mutant shows reduced activity compared to the wild type enzyme); Aneurinibacillus thermoaerophilus [Thoden 2015]
- Y35F (the mutant shows about wild type activity); Aneurinibacillus thermoaerophilus [Thoden 2015]

Subunits:
- dimer (2 * 19100, SDS-PAGE); Streptomyces ravidus [Kharel 2011]
- dimer (formation of the FdtA dimer represents a classical example of domain swapping whereby beta-strands 2 and 3 from one subunit form part of a beta-sheet in the second subunit); Aneurinibacillus thermoaerophilus [Davis 2007]

Molecular weight:
- 19100 Da (2 * 19100, SDS-PAGE); Streptomyces ravidus [Kharel 2011]

pH optimum:
- 7.4 (assay at); Aneurinibacillus thermoaerophilus [Pfoestl 2003]
- 7.5 (assay at); Aneurinibacillus thermoaerophilus, Streptomyces ravidus [Davis 2007, Kharel 2011]

Temperature optimum:
- 37 °C (assay at); Aneurinibacillus thermoaerophilus, Streptomyces ravidus [Pfoestl 2003, Davis 2007, Kharel 2011]
- 50-55 °C; Aneurinibacillus thermoaerophilus [Pfoestl 2003]

Stability:
- to increase the stability, the enzyme is concentrated by ultrafiltration before storage at 4°C or -20°C and supplemented with 50% glycerol; Aneurinibacillus thermoaerophilus [Pfoestl 2003]

Storage:
- 4°C, the concentrated enzyme preparations are stable at 4°C for several months with only a marginal decrease of enzyme activity; Aneurinibacillus thermoaerophilus [Pfoestl 2003]

Crystal structure:
- crystallization of wild-type and selenomethionine-labeled FdtA, crystallization of the mutant proteins (H49N, H51N, H49N/H51N), hanging-drop method of vapor diffusion, crystallization trials are conducted at both 25°C and 4°C. Three-dimensional structure of this sugar isomerase complexed with dTDP and solved to 1.5 A resolution. Crystals belong to the space group P4(1)2(1)2 with unit cell dimensions of a = b = 62.7 A and c = 201.3 A and one dimer per asymmetric unit; Aneurinibacillus thermoaerophilus [Davis 2007]
- hanging drop vapor diffusion method, using 20% poly(ethylene glycol) 8000, 200 mM NaCl, and 100 mM MOPS (pH 7.0); Aneurinibacillus thermoaerophilus [Thoden 2015]

Cloning:
- expressed in Escherichia coli Rosetta2(DE3) cells; Aneurinibacillus thermoaerophilus [Thoden 2015]
- expression in Escherichia coli; Aneurinibacillus thermoaerophilus, Streptomyces ravidus [Davis 2007, Kharel 2011]
- overexpression in Escherichia coli; Aneurinibacillus thermoaerophilus [Pfoestl 2003]

Purification:
- Ni-NTA column chromatography; Aneurinibacillus thermoaerophilus [Thoden 2015]

Application:
- synthesis (synthesis of TDP-D-ravidosamine, necessary for in vitro glycosylation assays. TDP-D-ravidosamine is the anticipated sugar donor substrate of RavGT (the glycosyltransferase that links D-ravidosamine to the polyketide derived backbone defuco-gilvocarcin V). Defuco-gilvocarcin V exhibits superior anticancer/antibacterial activities); Streptomyces ravidus [Kharel 2011]

Enzyme: EC 5.3.2.3: TDP-4-oxo-6-deoxy-alpha-D-glucose-3,4-oxoisomerase (dTDP-3-dehydro-6-deoxy-alpha-D-galactopyranose-forming).
Class: Isomerases > Intramolecular oxidoreductases > Interconverting keto- and enol-groups
Synonyms: FdtA, RavIM, TDP-4-keto-6-deoxy-D-glucose-3,4-ketoisomerase
MetaCyc pathways: dTDP-3-acetamido-alpha-D-fucose biosynthesis; dTDP-alpha-D-ravidosamine and dTDP-4-acetyl-alpha-D-ravidosamine biosynthesis
Protein:
- Streptomyces ravidus, Acinetobacter baumannii, Acinetobacter baumannii RCH51 [Kharel 2011, Kenyon 2017]
- fdtA (Q6T1W8); Aneurinibacillus thermoaerophilus, Aneurinibacillus thermoaerophilus L420-91T, DSM 10154, Aneurinibacillus thermoaerophilus L420-91T [Pfoestl 2003, Davis 2007, Thoden 2015]
Names used:
- dTDP-6-deoxy-D-xylo-hexos-4-ulose 3,4-ketoisomerase; Acinetobacter baumannii [Kenyon 2017]
- FdtA; Aneurinibacillus thermoaerophilus, Acinetobacter baumannii [Pfoestl 2003, Thoden 2015, Kenyon 2017]
- RavIM; Streptomyces ravidus [Kharel 2011]
- TDP-4-keto-6-deoxy-D-glucose-3,4-ketoisomerase; Streptomyces ravidus [Kharel 2011]

References:
[Pfoestl 2003] Pfoestl, A.; Hofinger, A.; Kosma, P.; Messner, P. Biosynthesis of dTDP-3-acetamido-3,6-dideoxy-alpha-D-galactose in Aneurinibacillus thermoaerophilus L420-91T (2003), J. Biol. Chem., 278, 26410-26417.
[Davis 2007] Davis, M.L.; Thoden, J.B.; Holden, H.M. The X-ray structure of dTDP-4-keto-6-deoxy-D-glucose-3,4-ketoisomerase (2007), J. Biol. Chem., 282, 19227-19236.
[Kharel 2011] Kharel, M.K.; Lian, H.; Rohr, J. Characterization of the TDP-D-ravidosamine biosynthetic pathway: one-pot enzymatic synthesis of TDP-D-ravidosamine from thymidine-5-phosphate and glucose-1-phosphate (2011), Org. Biomol. Chem., 9, 1799-1808.
[Thoden 2015] Thoden, J.; Vinogradov, E.; Gilbert, M.; Salinger, A.; Holden, H. Bacterial sugar 3,4-ketoisomerases structural insight into product stereochemistry (2015), Biochemistry, 54, 4495-4506 .
[Kenyon 2017] Kenyon, J.; Kasimova, A.; Shneider, M.; Shashkov, A.; Arbatsky, N.; Popova, A.; Miroshnikov, K.; Hall, R.; Knirel, Y. The KL24 gene cluster and a genomic island encoding a Wzy polymerase contribute genes needed for synthesis of the K24 capsular polysaccharide by the multiply antibiotic resistant Acinetobacter baumannii isolate RCH51 (2017), Microbiology, 163, 355-363 .